CLEC16A (Homo sapiens): relations recorded in Comparative Toxicogenomics Database

CLEC16A is affected by 2-methylcholine [PMID 21179406]; Aflatoxin B2 alpha [PMID 30157460]; Arsenic [PMID 25304211]; FR900359 [PMID 37730182]; aflatoxin B1 [PMID 22100608, 30157460]; atrazine [PMID 22378314]; benzo[a]pyrene [PMID 20064835, 20106945, 21632981, 26238291, 27901495, 30157460]; benzo[a]pyrene diol epoxide I [PMID 26238291]; bisphenol A [PMID 31601247]; caffeine [PMID 35688186]; cisplatin [PMID 19561079]; dicrotophos [PMID 28302478]; fulvestrant [PMID 31601247]; hydrogen peroxide [PMID 21179406]; ivermectin [PMID 32959892]; paracetamol [PMID 22230336]; temozolomide [PMID 31758290]; theophylline [PMID 18951874]; trichostatin A [PMID 28542535]; urethane [PMID 28818685]; valproic acid [PMID 17963808, 23179753, 24383497, 25979313, 28001369].